EC 7.1.1.8: quinol-cytochrome-c reductase (BRENDA) (part 11 of 11)

Names used:
- ActE; Rhodothermus marinus [Refojo 2017]
- b6/f complex; Spinacia oleracea [Yu 1984, Schaegger 1987]
- bc1; Gallus gallus, Paracoccus denitrificans, Saccharomyces cerevisiae, Bos taurus, Cereibacter sphaeroides, Spinacia oleracea, Rhodobacter capsulatus [Xia 2013, Yin 2010, Altamura 2017]
- bc1 complex; Bos taurus, Neurospora crassa, Cereibacter sphaeroides, Rhodobacter capsulatus, Saccharomyces cerevisiae, Sus scrofa, Mammalia [Degli Esposti 1987, Saribas 1995, Schulte 1995, Brandt 1997, Matsuno-Yagi 1997, Saribas 1998, Guergova-Kuras 1999, Crofts 2004, Gille 2007, Wang 2011, Bazil 2013]
- coenzymeQcytochrome c oxidoreductase; Cereibacter sphaeroides [Altamura 2017]
- complex III; Mus musculus, Rattus norvegicus, Saccharomyces cerevisiae, Gallus gallus, Paracoccus denitrificans, Bos taurus, Cereibacter sphaeroides, Spinacia oleracea, Rhodobacter capsulatus [Spitkovsky 2004, Audi 2008, Braun 2009, Xia 2013]
- cyt bc1; Rhodobacter capsulatus, Paracoccus denitrificans, Gallus gallus, Saccharomyces cerevisiae, Bos taurus, Cereibacter sphaeroides, Spinacia oleracea [Robertson 1993, Kleinschroth 2011, Xia 2013, Francia 2016]
- Cyt bc1 complex; Bos taurus, Saccharomyces cerevisiae, Gallus gallus, Rhodobacter capsulatus [Gao 2003, Cape 2005a, Cape 2005b, Giachini 2007, Lee 2008]
- cytochrome b-c1 complex; Cereibacter sphaeroides, Roseobacter denitrificans [Yu 1984, Schwarze 2000]
- cytochrome b-c2 complex; Cereibacter sphaeroides [Yu 1984]
- cytochrome bc; Gallus gallus, Paracoccus denitrificans, Saccharomyces cerevisiae, Bos taurus, Cereibacter sphaeroides, Spinacia oleracea, Rhodobacter capsulatus [Xia 2013]
- cytochrome bc1; Bos taurus [Bazil 2017]
- cytochrome bc1 complex; Aquifex aeolicus, Paracoccus denitrificans, Bos taurus, Saccharomyces cerevisiae, Cereibacter sphaeroides, Mus musculus, Rhodobacter capsulatus, Roseobacter denitrificans, Shewanella oneidensis, Trichophyton mentagrophytes, Plasmodium berghei [Schuetz 2003, Ritter 2003, Gao 2003, Trumpower 2002, Hunte 2002, Crofts 2004, Spitkovsky 2004, Gutierrez-Cirlos 2002, Palsdottir 2003, Covian 2004, Gutierrez-Cirlos 2004, Cape 2005a, Kessl 2005, Cape 2005b, Covian 2006, Ding 2006, Forquer 2006, Rotsaert 2008a, Mulkidjanian 2007, Candela 2001, Covian 2009, Yin 2010, Fu 2014, Ohsumi 2014, Siregar 2015]
- cytochrome c reductase; Saccharomyces cerevisiae [Braun 2009]
- f-b6 complex; Trichormus variabilis [Trumpower 1990]
- hydroubiquinone c2 oxidoreductase; Rhodobacter capsulatus [Robertson 1993]
- plastoquinol-plastocyanin oxidoreductase; Spinacia oleracea [Yu 1984]
- QCR; Saccharomyces cerevisiae [Hunte 2002]
- QH2:cyt c oxidoreductase; Rhodobacter capsulatus, Polytomella sp. Pringsheim 198.80 [Lee 2008, Atteia 2003]
- quinol cyt. c oxidoreductase (bc1); Bos taurus [Gao 2003]
- quinol-cytochrome c oxidoreductase complex; Saccharomyces cerevisiae [Bruel 1995]
- quinol:cyt c Oxidoreductase; Bos taurus [Gille 2007]
- quinol:cytochrome c oxidoreductase; Bos taurus [Gille 2007]
- respiratory complex III; Thermus thermophilus, Polytomella sp. Pringsheim 198.80 [Degli Esposti 1987, Atteia 2003]
- ubihydroquinone : cytochrome c oxidoreductase; Shewanella oneidensis [Fu 2014]
- ubihydroquinone:cytochrome c oxidoreductase; Rhodobacter capsulatus [Lee 2008]
- ubiquinol cytochrome c oxidoreductase; Gallus gallus, Bos taurus, Rhodobacter capsulatus, Paracoccus denitrificans, Saccharomyces cerevisiae, Cereibacter sphaeroides, Spinacia oleracea [Giachini 2007, Xia 2013]
- ubiquinol cytochrome c reductase hinge; Homo sapiens [Gao 2016]
- ubiquinol-cytochrome c reductase; Saccharomyces cerevisiae, Rattus norvegicus, Mus musculus, Bos taurus, Paracoccus denitrificans, Plasmodium berghei [Gutierrez-Cirlos 2004, Sun 2003, Schilling 2006, Kessl 2005, Rotsaert 2008b, Xu 2008, Dadak 2008, Siregar 2015]
- ubiquinol-cytochrome c reductase binding protein; Homo sapiens [Chang 2015, Jung 2014]
- ubiquinol-cytochrome c reductase complex; Saccharomyces cerevisiae [Wakabayashi 1985]
- ubiquinol-cytochrome c reductase complex III; Trichophyton mentagrophytes [Ohsumi 2014]
- ubiquinol-cytochrome c reductase core protein 1; Rattus norvegicus [Yi 2017, Long 2017]
- ubiquinol-cytochrome c reductase hinge protein; Homo sapiens [Liu 2016]
- ubiquinol-cytochrome c2 oxidoreductase; Cereibacter sphaeroides, Magnetospirillum molischianum [Woronowicz 2011]
- ubiquinol-cytochrome-c oxidoreductase; Rattus norvegicus [Audi 2008]
- ubiquinol-cytochrome-c reductase; Rattus norvegicus [Huynh 2007]
- ubiquinol:cytochrome c oxidoreductase; Rhodobacter capsulatus, Saccharomyces cerevisiae, Mammalia [Mulkidjanian 2007, Covian 2009, Bazil 2013, Francia 2016]
- ubiquinol:cytochrome c reductase; Bos taurus [Borchart 1986]
- ubiquinol:ferricytochrome c oxidoreductase; Bos taurus, Neurospora crassa [Engel 1983]
- UCCR; Rattus norvegicus [Huynh 2007]
- UQCRB; Homo sapiens [Chang 2015, Jung 2014]
- UQCRC1; Rattus norvegicus, Bos taurus [Yi 2017, Long 2017, Bazil 2017]
- UQCRH; Homo sapiens [Liu 2016, Gao 2016]
- UQH2; Bos taurus, Saccharomyces cerevisiae [Cape 2005a, Cape 2005b]

References:
[Engel 1983] Engel, W.D.; Schaegger, H.; von Jagow, G. Isolation of complex III from various mitochondria. Comparison of the structural and functional properties of the preparations from beef heart, calf liver and Neurospora crassa (1983), Hoppe-Seyler's Z. Physiol. Chem., 364, 1753-1763.
[Yu 1984] Yu, L.; Mei, Q.C.; Yu, C.A. Characterization of purified cytochrome b-c1 complex from Rhodopseudomonas sphaeroides R-26 (1984), J. Biol. Chem., 259, 5752-5760.
[Wakabayashi 1985] Wakabayashi, S.; Takao, T.; Shimonishi, Y.; Kuramitsu, S.; Matsubara, H.; Wang, T.Y.; Zhang, Z.P.; King, T.E. Complete amino acid sequence of the ubiquinone binding protein (QP-C), a protein similar to the 14,000-dalton subunit of the yeast ubiquinol-cytochrome c reductase complex (1985), J. Biol. Chem., 260, 337-343.
[Borchart 1986] Borchart, U.; Machleidt, W.; Schaegger, H.; Link, T.A.; von Jagow, G. Isolation and amino acid sequence of the 9.5 kDa protein of beef heart ubiquinol:cytochrome c reductase (1986), FEBS Lett., 200, 81-86.
[Degli Esposti 1987] Degli Esposti, M.; Ballester, F.; Solaini, G.; Lenaz, G. The circular-dichroic properties of the 'Rieske'iron-sulphur protein in the mitochondrial ubiquinol:cytochrome c reductase (1987), Biochem. J., 241, 285-290.
[Schaegger 1987] Schaegger, H.; Borchart, U.; Link, T.A.; von Jagow, G. Isolation and amino acid sequence of the Rieske iron sulfur protein of beef heart ubiquinol:cytochrome c reductase (1987), FEBS Lett., 219, 161-168.
[Trumpower 1990] Trumpower, B.L. Cytochrome bc1 complexes of microorganisms (1990), Microbiol. Rev., 54, 101-129.
[Robertson 1993] Robertson, D.E.; Ding, H.; Chelminski, P.R.; Slaughter, C.; Hsu, J.; Moomaw, C.; Tokito, M.; Dutton, P.L.; Daldal, F. Hydroubiquinone-cytochrome c2 oxidoreductase from Rhodobacter capsulatus: Definition of a minimal, functional isolated preparation (1993), Biochemistry, 32, 1310-1317.
[Bruel 1995] Bruel, C.; di Rago, J.P.; Slonimski, P.P.; Lemesle-Meunier, D. Role of the evolutionarily conserved cytochrome b tryptophan 142 in the ubiquinol oxidation catalyzed by the bc1 complex in the yeast Saccharomyces cerevisiae (1995), J. Biol. Chem., 270, 22321-22328.
[Saribas 1995] Saribas, A.S.; Ding, H.; Dutton, P.L.; Daldal, F. Tyrosine 147 of cytochrome b is required for efficient electron transfer at the ubihydroquinone oxidase site (Qo) of the cytochrome bc1 complex (1995), Biochemistry, 34, 16004-16012.
[Schulte 1995] Schulte, U.; Weiss, H. Ubiquinol-cytochrome-c oxidoreductase of Neurospora crassa (1995), Methods Enzymol., 260, 63-70.
[Brandt 1997] Brandt, U.; Okun, J.G. Role of deprotonation events in ubihydroquinone:cytochrome c oxidoreductase from bovine heart and yeast mitochondria (1997), Biochemistry, 36, 11234-11240.
[Matsuno-Yagi 1997] Matsuno-Yagi, A.; Hatefi, Y. Ubiquinol:cytochrome c oxidoreductase. The redox reactions of the bis-heme cytochrome b in unenergized and energized submitochondrial particles (1997), J. Biol. Chem., 272, 16928-16933.
[Saribas 1998] Saribas, A.S.; Valkova-Valchanova, M.; Tokito, M.K.; Zhang, Z.; Berry, E.A.; Daldal, F. Interactions between the Cytochrome b, Cytochrome c1, and Fe-S protein subunits at the ubihydroquinone oxidation site of the bc1 complex of Rhodobacter capsulatus (1998), Biochemistry, 37, 8105-8114.
[Guergova-Kuras 1999] Guergova-Kuras, M.; Salcedo-Hernandez, R.; Bechmann, G.; Kuras, R.; Gennis, R.B.; Crofts, A.R. Expression and one-step purification of a fully active polyhistidine-tagged cytochrome bc1 complex from Rhodobacter sphaeroides (1999), Protein Expr. Purif., 15, 370-380.
[Schuetz 2003] Schuetz, M.; Schoepp-Cothenet, B.; Lojou, E.; Woodstra, M.; Lexa, D.; Tron, P.; Dolla, A.; Durand, M.C.; Stetter, K.O.; Baymann, F. The naphthoquinol oxidizing cytochrome bc1 complex of the hyperthermophilic knallgasbacterium Aquifex aeolicus: properties and phylogenetic relationships (2003), Biochemistry, 42, 10800-10808.
[Ritter 2003] Ritter, M.; Anderka, O.; Ludwig, B.; Mantele, W.; Hellwig, P. Electrochemical and FTIR spectroscopic characterization of the cytochrome bc1 complex from Paracoccus denitrificans: evidence for protonation reactions coupled to quinone binding (2003), Biochemistry, 42, 12391-12399.
[Gao 2003] Gao, X.; Wen, X.; Esser, L.; Quinn, B.; Yu, L.; Yu, C.A.; Xia, D. Structural basis for the quinone reduction in the bc1 complex: a comparative analysis of crystal structures of mitochondrial cytochrome bc1 with bound substrate and inhibitors at the Qi site (2003), Biochemistry, 42, 9067-9080.
[Trumpower 2002] Trumpower, B.L. A concerted, alternating sites mechanism of ubiquinol oxidation by the dimeric cytochrome bc1 complex (2002), Biochim. Biophys. Acta, 1555, 166-173.
[Hunte 2002] Hunte, C.; Solmaz, S.; Lange, C. Electron transfer between yeast cytochrome bc1 complex and cytochrome c: a structural analysis (2002), Biochim. Biophys. Acta, 1555, 21-28.
[Crofts 2004] Crofts, A.R. Proton-coupled electron transfer at the Qo-site of the bc1 complex controls the rate of ubihydroquinone oxidation (2004), Biochim. Biophys. Acta, 1655, 77-92.
[Spitkovsky 2004] Spitkovsky, D.; Sasse, P.; Kolossov, E.; Bottinger, C.; Fleischmann, B.K.; Hescheler, J.; Wiesner, R.J. Activity of complex III of the mitochondrial electron transport chain is essential for early heart muscle cell differentiation (2004), FASEB J., 18, 1300-1302.
[Gutierrez-Cirlos 2002] Gutierrez-Cirlos, E.B.; Trumpower, B.L. Inhibitory analogs of ubiquinol act anti-cooperatively on the yeast cytochrome bc1 complex. Evidence for an alternating, half-of-the-sites mechanism of ubiquinol oxidation (2002), J. Biol. Chem., 277, 1195-1202.
[Palsdottir 2003] Palsdottir, H.; Lojero, C.G.; Trumpower, B.L.; Hunte, C. Structure of the yeast cytochrome bc1 complex with a hydroxyquinone anion Qo site inhibitor bound (2003), J. Biol. Chem., 278, 31303-31311.
[Covian 2004] Covian, R.; Gutierrez-Cirlos, E.B.; Trumpower, B.L. Anti-cooperative oxidation of ubiquinol by the yeast cytochrome bc1 complex (2004), J. Biol. Chem., 279, 15040-15049.
[Gutierrez-Cirlos 2004] Gutierrez-Cirlos, E.B.; Merbitz-Zahradnik, T.; Trumpower, B.L. Inhibition of the yeast cytochrome bc1 complex by ilicicolin H, a novel inhibitor that acts at the Qn site of the bc1 complex (2004), J. Biol. Chem., 279, 8708-8714.
[Sun 2003] Sun, G.; Kinter, M.T.; Anderson, V.E. Mass spectrometric characterization of mitochondrial electron transport complexes: subunits of the rat heart ubiquinol-cytochrome c reductase (2003), J. Mass Spectrom., 38, 531-539.
[Schilling 2006] Schilling, B.; Murray, J.; Yoo, C.B.; Row, R.H.; Cusack, M.P.; Capaldi, R.A.; Gibson, B.W. Proteomic analysis of succinate dehydrogenase and ubiquinol-cytochrome c reductase (complex II and III) isolated by immunoprecipitation from bovine and mouse heart mitochondria (2006), Biochim. Biophys. Acta, 1762, 213-222.
[Cape 2005a] Cape, J.L.; Bowman, M.K.; Kramer, D.M. Reaction intermediates of quinol oxidation in a photoactivatable system that mimics electron transfer in the cytochrome bc1 complex (2005), J. Am. Chem. Soc., 127, 4208-4215.
[Kessl 2005] Kessl, J.J.; Ha, K.H.; Merritt, A.K.; Lange, B.B.; Hill, P.; Meunier, B.; Meshnick, S.R.; Trumpower, B.L. Cytochrome b mutations that modify the ubiquinol-binding pocket of the cytochrome bc1 complex and confer anti-malarial drug resistance in Saccharomyces cerevisiae (2005), J. Biol. Chem., 280, 17142-17148.
[Cape 2005b] Cape, J.L.; Strahan, J.R.; Lenaeus, M.J.; Yuknis, B.A.; Le, T.T.; Shepherd, J.N.; Bowman, M.K.; Kramer, D.M. The respiratory substrate rhodoquinol induces Q-cycle bypass reactions in the yeast cytochrome bc1 complex: mechanistic and physiological implications (2005), J. Biol. Chem., 280, 34654-34660.
[Covian 2006] Covian, R.; Trumpower, B.L. Regulatory interactions between ubiquinol oxidation and ubiquinone reduction sites in the dimeric cytochrome bc1 complex (2006), J. Biol. Chem., 281, 30925-30932.
[Ding 2006] Ding, M.G.; di Rago, J.P.; Trumpower, B.L. Investigating the Qn site of the cytochrome bc1 complex in Saccharomyces cerevisiae with mutants resistant to ilicicolin H, a novel Qn site inhibitor (2006), J. Biol. Chem., 281, 36036-36043.
[Forquer 2006] Forquer, I.; Covian, R.; Bowman, M.K.; Trumpower, B.L.; Kramer, D.M. Similar transition states mediate the Q-cycle and superoxide production by the cytochrome bc1 complex (2006), J. Biol. Chem., 281, 38459-38465.
[Rotsaert 2008a] Rotsaert, F.A.; Ding, M.G.; Trumpower, B.L. Differential efficacy of inhibition of mitochondrial and bacterial cytochrome bc1 complexes by center N inhibitors antimycin, ilicicolin H and funiculosin (2008), Biochim. Biophys. Acta, 1777, 211-219.
[Rotsaert 2008b] Rotsaert, F.A.; Covian, R.; Trumpower, B.L. Mutations in cytochrome b that affect kinetics of the electron transfer reactions at center N in the yeast cytochrome bc1 complex (2008), Biochim. Biophys. Acta, 1777, 239-249.
[Giachini 2007] Giachini, L.; Francia, F.; Veronesi, G.; Lee, D.W.; Daldal, F.; Huang, L.S.; Berry, E.A.; Cocco, T.; Papa, S.; Boscherini, F.; Venturoli, G. X-Ray absorption studies of Zn2+ binding sites in bacterial, avian, and bovine cytochrome bc1 complexes (2007), Biophys. J., 93, 2934-2951.
[Huynh 2007] Huynh, H.; Servant, N.; Chalifour, L.E. Ubiquinol-cytochrome-c reductase 7.2 kDa protein of mitochondrial complex III is steroid-responsive and increases in cardiac hypertrophy and hypertension (2007), Can. J. Physiol. Pharmacol., 85, 986-996.
[Gille 2007] Gille, L.; Stamberg, W.; Jaeger, W.; Reznicek, G.; Netscher, T.; Rosenau, T. A new ubiquinone metabolite and its activity at the mitochondrial bc1 complex (2007), Chem. Res. Toxicol., 20, 591-599.
[Lee 2008] Lee, D.W.; Oztuerk, Y.; Osyczka, A.; Cooley, J.W.; Daldal, F. Cytochrome bc1-cy fusion complexes reveal the distance constraints for functional electron transfer between photosynthesis components (2008), J. Biol. Chem., 283, 13973-13982.
[Mulkidjanian 2007] Mulkidjanian, A.Y. Proton translocation by the cytochrome bc1 complexes of phototrophic bacteria: introducing the activated Q-cycle (2007), Photochem. Photobiol. Sci., 6, 19-34.
[Candela 2001] Candela, M.; Zaccherini, E.; Zannoni, D. Respiratory electron transport and light-induced energy transduction in membranes from the aerobic photosynthetic bacterium Roseobacter denitrificans (2001), Arch. Microbiol., 175, 168-177.
[Xu 2008] Xu, F.; Ackerley, C.; Maj, M.C.; Addis, J.B.; Levandovskiy, V.; Lee, J.; Mackay, N.; Cameron, J.M.; Robinson, B.H. Disruption of a mitochondrial RNA-binding protein gene results in decreased cytochrome b expression and a marked reduction in ubiquinol-cytochrome c reductase activity in mouse heart mitochondria (2008), Biochem. J., 416, 15-26.
[Dadak 2008] Dadak, V.; Holik, M. Electrostatic attraction between cytochrome bc1 and cytochrome c affects kinetics of cytochrome c reduction (2008), Biochemistry (Moscow), 73, 870-880.
[Schwarze 2000] Schwarze, C.; Carluccio, A.V.; Venturoli, G.; Labahn, A. Photo-induced cyclic electron transfer involving cytochrome bc1 complex and reaction center in the obligate aerobic phototroph Roseobacter denitrificans (2000), Eur. J. Biochem., 267, 422-433.
[Audi 2008] Audi, S.H.; Merker, M.P.; Krenz, G.S.; Ahuja, T.; Roerig, D.L.; Bongard, R.D. Coenzyme Q1 redox metabolism during passage through the rat pulmonary circulation and the effect of hyperoxia (2008), J. Appl. Physiol., 105, 1114-1126.
[Covian 2009] Covian, R.; Trumpower, B.L. The rate-limiting step in the cytochrome bc1 complex (Ubiquinol-Cytochrome c Oxidoreductase) is not changed by inhibition of cytochrome b-dependent deprotonation: implications for the mechanism of ubiquinol oxidation at center P of the bc1 complex (2009), J. Biol. Chem., 284, 14359-14367.
[Braun 2009] Braun, H.P.; Sunderhaus, S.; Boekema, E.J.; Kouril, R. Chapter 10 purification of the cytochrome C reductase/cytochrome C oxidase super complex of yeast mitochondria (2009), Methods Enzymol., 456, 183-190.
[Kleinschroth 2011] Kleinschroth, T.; Castellani, M.; Trinh, C.H.; Morgner, N.; Brutschy, B.; Ludwig, B.; Hunte, C. X-ray structure of the dimeric cytochrome bc1 complex from the soil bacterium Paracoccus denitrificans at 2.7-A resolution (2011), Biochim. Biophys. Acta, 1807, 1606-1615.
[Xia 2013] Xia, D.; Esser, L.; Tang, W.K.; Zhou, F.; Zhou, Y.; Yu, L.; Yu, C.A. Structural analysis of cytochrome bc1 complexes: implications to the mechanism of function (2013), Biochim. Biophys. Acta, 1827, 1278-1294.
[Wang 2011] Wang, F.; Li, H.; Wang, L.; Yang, W.C.; Wu, J.W.; Yang, G.F. Design, syntheses, and kinetic evaluation of 3-(phenylamino)oxazolidine-2,4-diones as potent cytochrome bc1 complex inhibitors (2011), Bioorg. Med. Chem., 19, 4608-4615.
[Bazil 2013] Bazil, J.N.; Vinnakota, K.C.; Wu, F.; Beard, D.A. Analysis of the kinetics and bistability of ubiquinol:cytochrome c oxidoreductase (2013), Biophys. J., 105, 343-355.
[Yin 2010] Yin, Y.; Yang, S.; Yu, L.; Yu, C.A. Reaction mechanism of superoxide generation during ubiquinol oxidation by the cytochrome bc1 complex (2010), J. Biol. Chem., 285, 17038-17045.
[Woronowicz 2011] Woronowicz, K.; Sha, D.; Frese, R.N.; Sturgis, J.N.; Nanda, V.; Niederman, R.A. The effects of protein crowding in bacterial photosynthetic membranes on the flow of quinone redox species between the photochemical reaction center and the ubiquinol-cytochrome c2 oxidoreductase (2011), Metallomics, 3, 765-774.
[Atteia 2003] Atteia, A.; van Lis, R.; Mendoza-Hernández, G.; Henze, K.; Martin, W.; Riveros-Rosas, H.; González-Halphen, D. Bifunctional aldehyde/alcohol dehydrogenase (ADHE) in chlorophyte algal mitochondria (2003), Plant Mol. Biol., 53(1-2), 175-188.
[Liu 2016] Liu, W.S.; Liu, Y.D.; Fu, Q.; Zhang, W.J.; Xu, L.; Chang, Y.; Xu, J.J. Prognostic significance of ubiquinol-cytochrome c reductase hinge protein expression in patients with clear cell renal cell carcinoma (2016), Am. J. Cancer Res., 6, 797-805 .
[Francia 2016] Francia, F.; Malferrari, M.; Lanciano, P.; Steimle, S.; Daldal, F.; Venturoli, G. The cytochrome b Zn binding amino acid residue histidine 291 is essential for ubihydroquinone oxidation at the Qo site of bacterial cytochrome bc1 (2016), Biochim. Biophys. Acta, 1857, 1796-1806 .
[Yi 2017] Yi, T.; Wu, X.; Long, Z.; Duan, G.; Wu, Z.; Li, H.; Chen, H.; Zhou, X. Overexpression of ubiquinol-cytochrome c reductase core protein 1 may protect H9c2 cardiac cells by binding with zinc (2017), BioMed Res. Int., 2017, 1314297 .
[Altamura 2017] Altamura, E.; Fiorentino, R.; Milano, F.; Trotta, M.; Palazzo, G.; Stano, P.; Mavelli, F. First moves towards photoautotrophic synthetic cells In vitro study of photosynthetic reaction centre and cytochrome bc1 complex interactions (2017), Biophys. Chem., 229, 46-56 .
[Chang 2015] Chang, J.; Jung, H.J.; Park, H.J.; Cho, S.W.; Lee, S.K.; Kwon, H.J. Cell-permeable mitochondrial ubiquinol-cytochrome c reductase binding protein induces angiogenesis in vitro and in vivo (2015), Cancer Lett., 366, 52-60 .
[Fu 2014] Fu, H.; Jin, M.; Ju, L.; Mao, Y.; Gao, H. Evidence for function overlapping of CymA and the cytochrome bc1 complex in the Shewanella oneidensis nitrate and nitrite respiration (2014), Environ. Microbiol., 16, 3181-3195 .
[Ohsumi 2014] Ohsumi, K.; Watanabe, M.; Fujie, A. AS2077715 is a selective inhibitor of fungal mitochondrial cytochrome bc1 complex (2014), J. Antibiot., 67, 713-716 .
[Jung 2014] Jung, H.J.; Cho, M.; Kim, Y.; Han, G.; Kwon, H.J. Development of a novel class of mitochondrial ubiquinol-cytochrome c reductase binding protein (UQCRB) modulators as promising antiangiogenic leads (2014), J. Med. Chem., 57, 7990-7998 .
[Gao 2016] Gao, F.; Liu, Q.; Li, G.; Dong, F.; Qiu, M.; Lv, X.; Zhang, S.; Guo, Z. Identification of ubiquinol cytochrome c reductase hinge (UQCRH) as a potential diagnostic biomarker for lung adenocarcinoma (2016), Open Biology, 6, 150256 .
[Siregar 2015] Siregar, J.E.; Kurisu, G.; Kobayashi, T.; Matsuzaki, M.; Sakamoto, K.; Mi-ichi, F.; Watanabe, Y.; Hirai, M.; Matsuoka, H.; Syafruddin, D.; Marzuki, S.; Kita, K. Direct evidence for the atovaquone action on the Plasmodium cytochrome bc1 complex (2015), Parasitol. Int., 64, 295-300 .
[Long 2017] Long, Z.; Duan, G.; Li, H.; Yi, T.; Wu, X.; Chen, F.; Wu, Z.; Gao, Y. Ubiquinol-cytochrome c reductase core protein 1 may be involved in delayed cardioprotection from preconditioning induced by diazoxide (2017), PLoS ONE, 12, e0181903 .
[Refojo 2017] Refojo, P.N.; Calisto, F.; Ribeiro, M.A.; Teixeira, M.; Pereira, M.M. The monoheme cytochrome c subunit of Alternative Complex III is a direct electron donor to caa3 oxygen reductase in Rhodothermus marinus (2017), Biol. Chem., 398, 1037-1044 .
[Bazil 2017] Bazil, J.N. Analysis of a functional dimer model of ubiquinol cytochrome c oxidoreductase (2017), Biophys. J., 113, 1599-1612 .